Sulfonium Compounds
Homo sapiens, Comparative Toxicogenomics Database, MeSH D013452

Sulfonium Compounds results in decreased activity of protein:
- MGAM (PMID 17316580)
